Gene expression in keratinocytes related to IL-1 signaling
Upregulation of chemokine (C–C motif) ligand 20 in adult epidermal keratinocytes in direct current electric fields. Jessica Amber Jennings, et al. Arch Dermatol Res. ;302(3):211-220. PMC3742039, Fig 3

Gene expression in keratinocytes related to IL-1 signaling. Pathway Architect® diagram showing increases in expression of CCL20, CSF2, GRO-beta, IL-6, IL-8, LIF, NFKBIZ, PTPN11, and TNF indicate activity stimulated by IL-1, which is released by keratinocytes upon injury

Automatic matches of the figure's words to Homo sapiens gene names (unchecked): IL1A, IL6, PLG, LIF, EGFR, PTPN11
